Possible Homo sapiens genes, matched automatically to the figure's text: MAPK1, MAPK3, MAPK11, MAPK12, MAPK13, MAPK14, MAPK8, MAPK9, MAPK10, RTE1, CALCR, SLC31A1, CCDC174, EBF1, SFRP4, MAP2K3, ZFP36L1, ETF1, TFAP2C, MAP2K1, CRAT, SLC7A1, TRPV6

Caption: Plant MAPK signaling pathway; upregulated genes are represented in dark red, while the downregulated gene is expressed in dark green color
Paper: Transcriptomic Insights into Salt Stress Response in Two Pepper Species: The Role of MAPK and Plant Hormone Signaling Pathways. Muhammad Aamir Farooq, et al. Int J Mol Sci. 2024 Sep;25(17). PMC11394676, F7
Pathway figure: Transcriptomic Insights into Salt Stress Response in Two Pepper Species: The Role of MAPK and Plant Hormone Signaling Pathways
